Left side:
- siamenoside I: CHEBI:228908; formula C54H92O24, charge 0; SMILES C[C@H](CC[C@@H](O[C@@H]1O[C@H](CO[C@@H]2O[C@H](CO)[C@@H](O)[C@H](O)[C@H]2O)[C@@H](O)[C@H](O)[C@H]1O[C@@H]1O[C@H](CO)[C@@H](O)[C@H](O)[C@H]1O)C(C)(C)O)[C@H]1CC[C@@]2(C)[C@@H]3CC=C4[C@@H](CC[C@H](O[C@@H]5O[C@H](CO)[C@@H](O)[C@H](O)[C@H]5O)C4(C)C)[C@]3(C)[C@H](O)C[C@]12C
- UDP-alpha-D-glucose [UDP-α-D-glucose(2−)]: CHEBI:58885; formula C15H22N2O17P2, charge -2; SMILES O=c1ccn([C@@H]2O[C@H](COP(=O)([O-])OP(=O)([O-])O[C@H]3O[C@H](CO)[C@@H](O)[C@H](O)[C@H]3O)[C@@H](O)[C@H]2O)c(=O)[nH]1
Right side:
- mogroside V: CHEBI:229959; formula C60H102O29, charge 0; SMILES C[C@H](CC[C@@H](O[C@@H]1O[C@H](CO[C@@H]2O[C@H](CO)[C@@H](O)[C@H](O)[C@H]2O)[C@@H](O)[C@H](O)[C@H]1O[C@@H]1O[C@H](CO)[C@@H](O)[C@H](O)[C@H]1O)C(C)(C)O)[C@H]1CC[C@@]2(C)[C@@H]3CC=C4[C@@H](CC[C@H](O[C@@H]5O[C@H](CO[C@@H]6O[C@H](CO)[C@@H](O)[C@H](O)[C@H]6O)[C@@H](O)[C@H](O)[C@H]5O)C4(C)C)[C@]3(C)[C@H](O)C[C@]12C
- UDP [UDP(3−)]: CHEBI:58223; formula C9H11N2O12P2, charge -3; SMILES O=c1ccn([C@@H]2O[C@H](COP(=O)([O-])OP(=O)([O-])[O-])[C@@H](O)[C@H]2O)c(=O)[nH]1
- H(+) [hydron]: CHEBI:15378; formula H, charge 1; SMILES [H+]
Reaction SMILES (left to right): [H][C@@]12CC=C3C(C)(C)[C@@H](O[C@@H]4O[C@H](CO)[C@@H](O)[C@H](O)[C@H]4O)CC[C@@]3([H])[C@]1(C)[C@H](O)C[C@@]1(C)[C@@]2(C)CC[C@]1([H])[C@H](C)CC[C@@H](O[C@@H]1O[C@H](CO[C@@H]2O[C@H](CO)[C@@H](O)[C@H](O)[C@H]2O)[C@@H](O)[C@H](O)[C@H]1O[C@@H]1O[C@H](CO)[C@@H](O)[C@H](O)[C@H]1O)C(C)(C)O.O=C1C=CN([C@@H]2O[C@H](COP(=O)([O-])OP(=O)([O-])O[C@H]3O[C@H](CO)[C@@H](O)[C@H](O)[C@H]3O)[C@@H](O)[C@H]2O)C(=O)N1>>[H][C@@]12CC=C3C(C)(C)[C@@H](O[C@@H]4O[C@H](CO[C@@H]5O[C@H](CO)[C@@H](O)[C@H](O)[C@H]5O)[C@@H](O)[C@H](O)[C@H]4O)CC[C@@]3([H])[C@]1(C)[C@H](O)C[C@@]1(C)[C@@]2(C)CC[C@]1([H])[C@H](C)CC[C@@H](O[C@@H]1O[C@H](CO[C@@H]2O[C@H](CO)[C@@H](O)[C@H](O)[C@H]2O)[C@@H](O)[C@H](O)[C@H]1O[C@@H]1O[C@H](CO)[C@@H](O)[C@H](O)[C@H]1O)C(C)(C)O.O=C1C=CN([C@@H]2O[C@H](COP(=O)([O-])OP(=O)([O-])[O-])[C@@H](O)[C@H]2O)C(=O)N1.[H+]
Status: approved, chemically balanced.

Enzymes curated in Swiss-Prot (1 proteins, 1 organisms):
- Siraitia grosvenorii (Monk's fruit) (Momordica grosvenorii): UGT94-289-3, Mogroside IIIx synthase (P0DO67; physiological direction left-to-right; experimental; PMID:27821754, PMID:36248741, PMID:37375251)

Literature: PMID:27821754

These participants make up RHEA:81879: siamenoside I + UDP-alpha-D-glucose = mogroside V + UDP + H(+)
